Mgam (MGI:MGI:1203495)
GO-CAM causal activity model. Organism: Mus musculus.

Annotated activities:
- Mgam has alpha-1,4-glucosidase activity [PMID 12150962]
- Mgam has amylase activity [PMID 12150962]